Organisms with evidence: Allium aflatunense, Allium altaicum, Allium ampeloprasum, Allium cepa, Allium sativum, Allium tuberosum
Source: MetaCyc
The source copy stores no step order; order and directions below are inferred from shared metabolites.

Reactions in order:
1. glutathione + methylacrylyl-CoA + H2O => 2-(glutathion-S-yl)-2-carboxypropane + coenzyme A + H+ (EC 4.4.1.-)
   no enzyme is linked to this step in the database
2. 2-(glutathion-S-yl)-2-carboxypropane + an oxidized unknown electron carrier + H+ => 2-(glutathion-S-yl)-propene + CO2 + a reduced unknown electron carrier (EC 4.1.1.-)
   no enzyme is linked to this step in the database
3. 2-(glutathion-S-yl)-propene + H2O => γ-L-glutamyl-[(S)-allyl]-L-cysteine + glycine (EC 3.4.16.-)
   no enzyme is linked to this step in the database
4. γ-L-glutamyl-[(S)-allyl]-L-cysteine + H2O => L-glutamate + S-allyl-L-cysteine (EC 3.4.11.7)
   no enzyme is linked to this step in the database
5. S-allyl-L-cysteine + oxygen + NADPH + H+ => alliin + H2O + NADP+ (EC 1.14.13.-)
   enzyme: S-allyl-L-cysteine S-monooxygenase [Allium sativum], encoded by FMO1 (A0A0M4U3V7); located in cytosol
6. alliin => allylsulfenate + 2-aminoprop-2-enoate (EC 4.4.1.4)
   enzyme: alliin lyase [Allium sativum], encoded by ALLASA1 (Q41233); cofactors: pyridoxal 5'-phosphate
   enzyme: alliin lyase [Allium cepa], encoded by ALLASA1 (P31756)
7. allicin => thioacrolein + allylsulfenate (spontaneous)
   follows step 8
8. 2 allylsulfenate => allicin + H2O (spontaneous)
   follows step 6
9. 2-(glutathion-S-yl)-2-carboxypropane + H2O => γ-L-glutamyl-(S)-2-carboxypropyl-L-cysteine + glycine (EC 3.4.16.-)
   no enzyme is linked to this step in the database
   follows step 1
10. γ-L-glutamyl-(S)-2-carboxypropyl-L-cysteine => γ-L-glutamyl-(S)-trans-1-propenyl-L-cysteine + formate (EC 4.1.99.-)
   no enzyme is linked to this step in the database
11. γ-L-glutamyl-(S)-trans-1-propenyl-L-cysteine + H2O => L-glutamate + S-trans-1-propenyl-L-cysteine (EC 3.4.11.7)
   no enzyme is linked to this step in the database
12. S-trans-1-propenyl-L-cysteine + oxygen + H2O => (+)-trans-isoalliin + hydrogen peroxide (EC 1.8.3.-)
   no enzyme is linked to this step in the database
13. (+)-trans-isoalliin => (E) 1-propenylsulfenate + 2-aminoprop-2-enoate (EC 4.4.1.4)
   enzyme: alliin lyase [Allium sativum], encoded by ALLASA1 (Q01594)
   enzyme: isoalliin lyase [Allium cepa], encoded by cysteine sulfoxide lyase (Q9M7L9)
14. O-acetyl-L-serine + ethanethiol => S-ethyl-L-cysteine + acetate + H+
   no enzyme is linked to this step in the database
15. S-ethyl-L-cysteine + oxygen + H2O => ethiin + hydrogen peroxide (EC 1.8.3.-)
   enzyme: S-ethyl-L-cysteine β-lyase [Corynebacterium striatum], encoded by metC (Q64HC5); cofactors: pyridoxal 5'-phosphate
16. ethiin => ethylsulfenate + 2-aminoprop-2-enoate (EC 4.4.1.4)
   enzyme: ethiin lyase [Allium cepa], encoded by cysteine sulfoxide lyase (Q9M7L9)
   enzyme: S-alk(en)-L-cysteine sulfoxide lyase [Allium tuberosum], encoded by alliinase (O04927); cofactors: pyridoxal 5'-phosphate; inhibited by hydroxylamine
17. 2-aminoprop-2-enoate + H2O => pyruvate + ammonium (spontaneous)
   follows step 6, 13
18. (E) 1-propenylsulfenate => (Z)-propanethial S-oxide (EC 5.3.99.12)
   enzyme: lachrymatory-factor synthase [Allium cepa], encoded by LFS (P59082)
   follows step 13
19. 2 (E) 1-propenylsulfenate => thiosulfinate + H2O (spontaneous)
   follows step 13
20. 2 ethylsulfenate => diethyl thiosulfinate + H2O (spontaneous)
   follows step 16
21. 2 thioacrolein => 3-vinyl-[4H]-1,2-dithin (spontaneous)
   follows step 7
22. 2 thioacrolein => 2-vinyl-[4H]-1,3-dithin
   no enzyme is linked to this step in the database
   follows step 7

Genes (6): FMO1, ALLASA1, cysteine sulfoxide lyase, metC, alliinase, LFS

This is the pathway superpathway of Allium flavor precursors

Identifier: PWY-6176
Pathway class: Sulfur-Containing Secondary Compound Biosynthesis
Sub-pathways: propanethial S-oxide biosynthesis; ethiin metabolism; alliin metabolism
Expected taxonomic range: Allioideae; cellular organisms
Expected taxonomic range: cellular organisms
Key reactions: alliin lyase; ethiin lyase; lachrymatory-factor synthase; isoalliin lyase
References: PMID 21905712, 9799098, 19463015, 16010345

Summary:
Plants belonging to the Allioideae family have been valued both for flavor and medicinal purposes throughout the world. The domestic Alliums (such as onion, garlic, chives and leek) contain high concentrations of organic sulfur compounds especially in their bulbs and leaves. These compounds consist mostly of S-alkyl-L-cysteine S-oxides such as alliin, (+)-trans-isoalliin, and methiin, as well as γ-glutamyl peptides (together these compounds make up over 70% of the total sulfur in garlic [Lawson96]).

These compounds, which are found in the cytoplasm, are produced constitutively. The S-alkyl cysteine S-oxides are substrates for the alliinase enzymes (EC 4.4.1.4, alliin lyase), which convert them to S-alkylsulfenates. However, the enzymes are kept in vacuoles, and are thus sequestered from their substrates [PMID 19463015]. Only when the tissue is injured, the alliinase enzymes are released from the vaculoes and interact with their substrates, producing S-alkylsulfenates. [PMID 16010345]. Once formed, S-alkylsulfenates are very active and tend to condense spontaneously, forming thiosulfinates [PMID 21905712]. Depending on the Allium species, and under differing conditions, the thiosulfinates can decompose to form additional sulfur constituents including diallyl, methyl allyl, and diethyl mono-, di-, tri-, tetra-, penta-, and hexasulfides, vinyldithiins, and (E)- and (Z)-ajoene [PMID 16010345].

In some species, dedicated enzymes commonly known as "lachrymatory-factor synthases" act on the S-alkylsulfenates rapidly, before they condense, producing volatile compounds that cause the eyes of animals to tear (lachrymatory factors) - a further defense mechanism against herbivory.
